Pathway figure: Internal and external factor regulation of cholesterol metabolism
Paper: Functional significance of cholesterol metabolism in cancer: from threat to treatment. Mingming Xiao, et al. Exp Mol Med. 2023 Sep;55(9):NA. PMC10545798, F6
Automatic matches of the figure's words to Homo sapiens gene names (unchecked): TNF, MIEF2, PTEN, HMGCR, SCAP, MTOR, LDLR, PCSK9, ABCA1, ABCG1

Caption: The SCAP-SREBP2 complex is trafficked in COPII vesicles from the ER to the Golgi for proteolytic activation of SREBP2 when the intracellular cholesterol is low. PI3K/AKT, mTOR, and PTEN are critical for SREBP activation. MIEF2 enhances lipid biosynthesis by increasing mitochondrial reactive oxygen species (ROS) production and promoting the subsequent activation of the AKT/mTOR signaling pathway. The Wnt-β-catenin and p53 pathways are critical for the transcription of MVA pathway-related genes. c-Fos inhibits LXR signaling and increases the production of cholesterol. PCSK9 induces the degradation of LDLR. Cholesterol metabolites such as oxysterols function as endogenous ligands for LXRs, suppressing the transcriptional program to inhibit LDL uptake and promote cholesterol efflux, thereby maintaining cholesterol homeostasis. External factors such as low pH, LPS, and TNF can affect cholesterol metabolism.
